queralt1 (SBML model, repository ICB-DCM/solverstudy)

Organism: Saccharomyces cerevisiae S288C

Compartments: compartment (size 1) GO:0005623

Species
- AA: initial 1; fixed; CHEBI:33704
- Cdc14: initial 0; fixed; UniProt Q00684 CDC14
- Cdc15: initial 0.0257; UniProt P27636 CDC15
- inactive Cdc15: symbol Cdc15_i; initial 0; fixed; UniProt P27636 CDC15
- Cdc20: initial 0; UniProt P26309 CDC20
- Cdh1: initial 3.8e-05; UniProt P53197 CDH1
- inactive Cdh1: symbol Cdh1_i; initial 0; fixed; UniProt P53197 CDH1
- Clb2: initial 0.997; UniProt P24869 CLB2
- MEN: initial 8e-06; UniProt P27636 CDC15; UniProt P38987 TEM1
- Net1: initial 0.098; UniProt P47035 NET1
- Net1Cdc14: initial 0.485; UniProt Q00684 CDC14; UniProt P47035 NET1
- Net1P: initial 0; fixed; KEGG C00562; UniProt P47035 NET1
- PP2A: initial 0; fixed; UniProt Q00362 CDC55
- Polo: initial 0.945; UniProt P32562 CDC5
- PoloT: initial 0.99; UniProt P32562 CDC5
- inactive Polo: symbol Polo_i; initial 0; fixed; UniProt P32562 CDC5
- Tem1: initial 0.00389; UniProt P38987 TEM1
- inactive Tem1: symbol Tem1_i; initial 0; fixed; UniProt P38987 TEM1
- degr: initial 1; fixed
- securin: initial 0; fixed; UniProt P40316 PDS1
- securinT: initial 0.6; UniProt P40316 PDS1
- securin:separase: symbol securinseparase; initial 0.248; UniProt Q03018 ESP1; UniProt P40316 PDS1
- separase: initial 0; fixed; UniProt Q03018 ESP1
- separaseT: initial 0.25; UniProt Q03018 ESP1

Reactions
1. securinseparase securindegradation (degradation): securin:separase <=> separase
   modifier: Cdc20 (raises the rate)
   rate = (kdsecurin + kadsecurin * Cdc20) * securinseparase
   GO:0043241
2. securin:separase separase degradation (degradation): securin:separase <=> securin
   rate = kdseparase * securinseparase
   GO:0043241
3. v1 (production): AA <=> Clb2
   rate = ksclb2
   GO:0006412
4. v10 (degradation): separase + separaseT <=> degr
   rate = kdseparase * separaseT
   GO:0030163
5. v11 (protein complex formation): separase + securin <=> securin:separase
   rate = lasecurin * securin * separase - ldsecurin * securinseparase
   GO:0006461
6. Net1P dephosphorylation (dephosphorylation): Net1P <=> Net1
   modifiers: PP2A (raises the rate), Clb2, Cdc14 (raises the rate)
   rate = (kad * Cdc14 + kd * PP2A) * Net1P / (Jnet + Net1P)
   GO:0016311
7. Net1 phosphorylation (phosphorylation): Net1 <=> Net1P
   modifiers: Clb2 (raises the rate), Net1Cdc14 (lowers the rate), MEN (raises the rate)
   rate = (kp * Cdk + kap * MEN) * Net1 / (Jnet + Net1 + Net1Cdc14)
   GO:0016310
8. v15 (protein complex formation): Net1 <=> Net1Cdc14
   modifier: Cdc14 (raises the rate)
   rate = lanet * Net1 * Cdc14
   GO:0006461
9. v16 (dissociation): Net1Cdc14 <=> Net1
   rate = ldnet * Net1Cdc14
   GO:0043241
10. Net1Cdc14 phosphorylation (phosphorylation): Net1Cdc14 <=> Net1P
   modifiers: Clb2 (raises the rate), Net1 (lowers the rate), MEN (raises the rate)
   rate = (kp * Cdk + kap * MEN) * Net1Cdc14 / (Jnet + Net1 + Net1Cdc14)
   GO:0016310
11. v18 (production): AA <=> inactive Polo + PoloT
   rate = kspolo
   GO:0006412
12. v19 (degradation): inactive Polo + PoloT <=> degr
   modifier: Cdh1 (raises the rate)
   rate = (kdpolo + kadpolo * Cdh1) * PoloT
   GO:0030163
13. v2 (degradation): Clb2 <=> degr
   modifiers: Cdh1 (raises the rate), Cdc20 (raises the rate)
   rate = (kdclb2 + kadclb2 * Cdc20 + kaadclb2 * Cdh1) * Clb2
   GO:0030163
14. v20 (conformational transition): inactive Polo <=> Polo
   modifier: PoloT (raises the rate)
   rate = (kapolo + kaapolo * Cdk) * (PoloT - Polo) / (Jpolo + PoloT - Polo)
   GO:0006464
15. v21 (conformational transition): Polo <=> inactive Polo
   rate = kipolo * Polo / (Jpolo + Polo)
   GO:0006464
16. v22 (degradation): Polo <=> degr
   modifier: Cdh1 (raises the rate)
   rate = (kdpolo + kadpolo * Cdh1) * Polo
   GO:0030163
17. v23 (conformational transition): inactive Tem1 <=> Tem1
   modifier: Polo (raises the rate)
   rate = (katem + kaatem * Polo) * (Tem1T - Tem1) / (Jtem1 + Tem1T - Tem1)
   GO:0006464
18. v24 (conformational transition): Tem1 <=> inactive Tem1
   modifier: PP2A (raises the rate)
   rate = (kitem + kaitem * PP2A) * Tem1 / (Jtem1 + Tem1)
   GO:0006464
19. v25 (conformational transition): inactive Cdc15 <=> Cdc15
   modifier: Cdc14 (raises the rate)
   rate = (kacdc15 + kaacdc15 * Cdc14) * (Cdc15T - Cdc15) / (Jcdc15 + Cdc15T - Cdc15)
   GO:0006464
20. v26 (conformational transition): Cdc15 <=> inactive Cdc15
   rate = (kicdc15 + kaicdc15 * Cdk) * Cdc15 / (Jcdc15 + Cdc15)
   GO:0006464
21. v27 (production): AA <=> MEN
   modifiers: Cdc15 (raises the rate), Tem1 (raises the rate)
   rate = lamen * (Tem1 - MEN) * (Cdc15 - MEN)
   GO:0006412
22. v28 (degradation): MEN <=> degr
   rate = ldmen * MEN
   GO:0030163
23. Tem1 degradation in MEN (degradation): MEN => (nothing)
   modifiers: PP2A (raises the rate), Tem1 (lowers the rate)
   rate = (kitem + kaitem * PP2A) * MEN / (Jtem1 + Tem1)
   GO:0030163
24. v3 (production): AA <=> Cdc20
   rate = kscdc20
   GO:0006412
25. Cdc15 degradation in MEN (degradation): MEN => (nothing)
   modifiers: Clb2 (raises the rate), Cdc15 (lowers the rate)
   rate = (kicdc15 + kaicdc15 * Cdk) * MEN / (Jcdc15 + Cdc15)
   GO:0030163
26. v4 (degradation): Cdc20 <=> degr
   modifier: Cdh1 (raises the rate)
   rate = (kdcdc20 + kadcdc20 * Cdh1) * Cdc20
   GO:0030163
27. v5 (conformational transition): inactive Cdh1 <=> Cdh1
   modifier: Cdc14 (raises the rate)
   rate = (kdcdh + kadcdh * Cdc14) * (Cdh1T - Cdh1) / (Jcdh + Cdh1T - Cdh1)
   GO:0006464
28. v6 (conformational transition): Cdh1 <=> inactive Cdh1
   rate = kapcdh * Cdk * Cdh1 / (Jcdh + Cdh1)
   GO:0006464
29. v7 (production): AA <=> securin + securinT
   rate = kssecurin
   GO:0006412
30. v8 (degradation): securin + securinT <=> degr
   modifier: Cdc20 (raises the rate)
   rate = (kdsecurin + kadsecurin * Cdc20) * securinT
   GO:0030163
31. v9 (production): AA <=> separase + separaseT
   rate = ksseparase
   GO:0006412

Rules and equations
- PP2A = (1 + kpp * ki * separase) / (1 + ki * separase) * PP2AT
- Cdc15_i = Cdc15T - Cdc15
- Cdc14 = Cdc14T - Net1Cdc14
- Net1P = Net1T - Net1 - Net1Cdc14
- Cdk = Clb2 / (1 + Inh)
- Polo_i = PoloT - Polo
- securin = securinT - securinseparase
- Tem1_i = Tem1T - Tem1
- Cdh1_i = Cdh1T - Cdh1
- separase = separaseT - securinseparase

Parameters
Cdc14T = 0.5; Cdc15T = 1; Cdh1T = 1; Inh = 0; Jcdc15 = 0.2; Jcdh = 0.0015; Jnet = 0.2; Jpolo = 0.25; Jtem1 = 0.005; Net1T = 1; PP2AT = 1; Tem1T = 1
kaacdc15 = 0.5; kaadclb2 = 2; kaapolo = 0.5; kaatem = 0.5; kacdc15 = 0.02; kad = 0.1; kadcdc20 = 2; kadcdh = 1; kadclb2 = 0.2; kadpolo = 0.25; kadsecurin = 2; kaicdc15 = 0.2
kaitem = 1; kap = 2; kapcdh = 1; kapolo = 0; katem = 0; kd = 0.45; kdcdc20 = 0.05; kdcdh = 0.01; kdclb2 = 0.03; kdpolo = 0.01; kdsecurin = 0.05; kdseparase = 0.004
ki = 20; kicdc15 = 0; kipolo = 0.1; kitem = 0.1; kp = 0.4; kpp = 0.1; kscdc20 = 0.015; ksclb2 = 0.03; kspolo = 0.01; kssecurin = 0.03; ksseparase = 0.001; lamen = 10
lanet = 500; lasecurin = 500; ldmen = 0.1; ldnet = 1; ldsecurin = 1